Caption: The structure of FAK. The binding partners and substrates involved in the regulation of cell tension are shown. Autophosphorylation at Y397 creates a binding site for c-Src and the p85 regulatory subunit for PI 3-K. The Src substrates p130Cas and paxillin bind to the proline-rich and FAT domain of FAK, respectively. Growth factor receptors, integrins, and ezrin interact with the FERM domain of FAK, linking it to the cell membrane. The phosphorylation of α-actinin would inhibit its actin crosslinking activity and destabilize the adhesion. Association with GRAF with the proline-rich (PR) domain of FAK or the phosphorylation of p190RhoGAP would result in an inhibition of Rho, while association with p190RhoGEF or phosphorylation of PDZ-RhoGEF would stimulate the Rho pathway.
Paper: Focal Adhesion Kinase as a Regulator of Cell Tension in the Progression of Cancer. Robert W. Tilghman, et al. Semin Cancer Biol. ;18(1):45-52. PMC2267763, F2
Pathway figure: Structure of FAK
